Sycp2 (MGI:MGI:1933281)
GO-CAM causal activity model. Organism: Mus musculus.

Annotated activities:
- Sycp2 acts causally upstream of or within male genitalia morphogenesis [PMID 16717126]
- Sycp2 acts causally upstream of or within male meiotic nuclear division [PMID 16717126]
- Sycp2 acts causally upstream of or within mitotic G1 phase [PMID 22164254]
- Sycp2 acts causally upstream of or within fertilization [PMID 16717126]
- Sycp2 acts causally upstream of or within female meiotic nuclear division [PMID 16717126]
- Sycp2 acts causally upstream of or within animal organ morphogenesis [PMID 16717126]
- Sycp2 acts causally upstream of or within negative regulation of apoptotic process [PMID 16717126]
- Sycp2 has protein binding; input Tex11 [PMID 18316482]
- Sycp2 has protein binding; input Sycp3; input Sycp3 [PMID 16717126]
Other statements:
- Sycp2 (located in lateral element (part of spermatocyte)) [PMID 23133398]
- Sycp2 (located in lateral element) [PMID 22011390]
- Sycp2 (located in synaptonemal complex (part of spermatocyte)) [PMID 18316482]
- Sycp2 (located in synaptonemal complex) [PMID 26362258]